Molecular Ageing of Alpha- and Beta-Synucleins: Protein Damage and Repair Mechanisms
Molecular Ageing of Alpha- and Beta-Synucleins: Protein Damage and Repair Mechanisms. Vasanthy Vigneswara, et al. PLoS One. 2013;8(4):e61442. PMC3632608, F1

Within a peptide backbone, non-enzymatic deamidation of an asparagine-Xaa linkage or dehydration of an aspartic acid-Xaa linkage can give rise to a five-carbon succinimide (indicated by the dashed arrows). Succinimide hydrolysis (OH−) yields an isoaspartate residue (major product, indicated by the dashed arrow), or an aspartic acid (minor product, indicated by the right solid arrow). PIMT utilises SAM to carboxyl-methylate the isoaspartate forming a methyl ester that readily hydrolyses under physiological conditions to liberate methanol and reform the five-carbon succinimide (lower solid arrow). Subsequent succinimide hydrolysis will again yield isoaspartate or ‘repaired’ aspartate products (right solid arrow). PIMT activity is influenced by the levels of SAM and SAH, which are likewise governed by the enzyme and metabolite levels of the methionine metabolic pathway.
